Organism: Pseudomonas aeruginosa PAO1
Location: Cytoplasmic
General function: DNA metabolic process, regulation of transcription, DNA-templated
Specific function: sequence-specific DNA binding transcription factor activity

Protein: inhibitor of chromosome initiation IciA (iciA, PA4363)